Organism: Staphylococcus aureus (strain Mu3 / ATCC 700698)

Sub-pathway: (S)-dihydroorotate from bicarbonate
Step 1 of 3: Carbamoyl phosphate synthase large chain, gene carB (SAHV_1193), UniProt A7X1F4, EC 6.3.4.16, 6.3.5.5
  hydrogencarbonate + L-glutamine + 2 ATP + H2O = carbamoyl phosphate + L-glutamate + 2 ADP + phosphate + 2 H(+) [RHEA:18633]
  hydrogencarbonate + NH4(+) + 2 ATP = carbamoyl phosphate + 2 ADP + phosphate + 2 H(+) [RHEA:18029]
  Cofactors: Mg(2+), Mn(2+)
  Function: Large subunit of the glutamine-dependent carbamoyl phosphate synthetase (CPSase). CPSase catalyzes the formation of carbamoyl phosphate from the ammonia moiety of glutamine, carbonate, and phosphate donated by ATP, constituting the first step of 2 biosynthetic pathways, one leading to arginine and/or urea and the other to pyrimidine nucleotides. The large subunit (synthetase) binds the substrates ammonia (free or transferred from glutamine from the small subunit), hydrogencarbonate and ATP and carries out an ATP-coupled ligase reaction, activating hydrogencarbonate by forming carboxy phosphate which reacts with ammonia to form carbamoyl phosphate.
  Evidence for the pathway: by sequence model
Step 2 of 3: Aspartate carbamoyltransferase catalytic subunit, gene pyrB (SAHV_1190), UniProt A7X1E9, EC 2.1.3.2
  carbamoyl phosphate + L-aspartate = N-carbamoyl-L-aspartate + phosphate + H(+) [RHEA:20013]
  Evidence for the pathway: by sequence model

Sub-pathway: UMP from orotate
Step 2 of 2: Orotidine 5'-phosphate decarboxylase, gene pyrF (SAHV_1194), UniProt A7X1F5, EC 4.1.1.23
  orotidine 5'-phosphate + H(+) = UMP + CO2 [RHEA:11596]
  Function: Catalyzes the decarboxylation of orotidine 5'-monophosphate (OMP) to uridine 5'-monophosphate (UMP).
  Evidence for the pathway: by sequence model

Pathway: UMP biosynthesis via de novo pathway (pyrimidine metabolism) in Staphylococcus aureus (strain Mu3 / ATCC 700698).
